Reduced, Prostaglandin F2alpha synthesis, ovary leads to Reduced, Prostaglandin F2alpha concentration, plasma
Key event relationship 671, AOP-Wiki
Upstream event: Reduced, Prostaglandin F2alpha synthesis, ovary
Downstream event: Reduced, Prostaglandin F2alpha concentration, plasma

Part of:
- Cyclooxygenase inhibition leading to reproductive dysfunction via inhibition of female spawning behavior (AOP 100)